Equation: 4-hydroxy-3-methoxy-(5-all-trans-nonaprenyl)benzoate + H(+) = 2-methoxy-6-(all-trans-nonaprenyl)phenol + CO2
Left side:
- 4-hydroxy-3-methoxy-(5-all-trans-nonaprenyl)benzoate [3-nonaprenyl-4-hydroxy-5-methoxybenzoate]: CHEBI:62791; formula C53H79O4, charge -1; SMILES COc1cc(C(=O)[O-])cc(C/C=C(\C)CC/C=C(\C)CC/C=C(\C)CC/C=C(\C)CC/C=C(\C)CC/C=C(\C)CC/C=C(\C)CC/C=C(\C)CCC=C(C)C)c1O
- H(+) [hydron]: CHEBI:15378; formula H, charge 1; SMILES [H+]
Right side:
- 2-methoxy-6-(all-trans-nonaprenyl)phenol: CHEBI:84522; formula C52H80O2, charge 0; SMILES COc1cccc(C/C=C(\C)CC/C=C(\C)CC/C=C(\C)CC/C=C(\C)CC/C=C(\C)CC/C=C(\C)CC/C=C(\C)CC/C=C(\C)CCC=C(C)C)c1O
- CO2 [carbon dioxide]: CHEBI:16526; formula CO2, charge 0; SMILES O=C=O
Reaction SMILES (left to right): COC1=C(O)C(C/C=C(\C)CC/C=C(\C)CC/C=C(\C)CC/C=C(\C)CC/C=C(\C)CC/C=C(\C)CC/C=C(\C)CC/C=C(\C)CCC=C(C)C)=CC(C(=O)[O-])=C1.[H+]>>COC1=C(O)C(C/C=C(\C)CC/C=C(\C)CC/C=C(\C)CC/C=C(\C)CC/C=C(\C)CC/C=C(\C)CC/C=C(\C)CC/C=C(\C)CCC=C(C)C)=CC=C1.O=C=O
Status: approved, chemically balanced.
Specific form of: a 4-hydroxy-3-methoxy-5-(all-trans-polyprenyl)benzoate + H(+) = a 2-methoxy-6-(all-trans-polyprenyl)phenol + CO2 (RHEA:81179)

Literature: PMID:38425362

Enzyme classification: EC 4.1.1.130, 4-hydroxy-3-methoxy-5-polyprenylbenzoate decarboxylase
Gene Ontology function: GO:0120539 4-hydroxy-3-methoxy-5-polyprenylbenzoate decarboxylase activity
Cross-references: MetaCyc RXN-9284
Rhea entry RHEA:81271.
